Organism: Mus musculus
Source: miRTarBase
Content: experimentally tested microRNA to target interactions; genes are those of the organism named

Weak evidence from HITS-CLIP, PMID 21258322 (5):
Itpk1, Celf5, Gla, Ddx3y, Ly96

Weak evidence from HITS-CLIP, PMID 23142080 (5):
- Cdhr4 (cadherin-related family member 4)
- Eeig2 (EEIG family member 2)
- Gab1 (growth factor receptor bound protein 2-associated protein 1)
- Rnf185 (ring finger protein 185)
- Zfp606 (zinc finger protein 606)

Weak evidence from HITS-CLIP, PMID 23597149 (1):
- Wrn (Werner syndrome RecQ like helicase)

Weak evidence from HITS-CLIP, PMID 25083871 (8):
Cxcl16, Irx2, Pgm3, Slc30a7, Cds2, Sms, Arsk, Il17ra

microRNA: mmu-miR-871-5p
